Organism: Mammalia
Source: CORUM 5.0

Subunits:
1. FLT1
2. NRP1

Complex: FLT1-NRP1 receptor complex